CellML model: Guyton Model: Aldosterone

Publication: PMID 4334846

This CellML model has not been validated. The equations in this file may contain errors and the output from the model may not conform to the results from the MODSIM program. Due to the differences between procedural code (in this case C-code) and declarative languages (CellML), some aspects of the original model were not able to be encapsulated by the CellML model (such as the damping of variables). Work is underway to fix these omissions and validate the CellML model. We also anticipate that many of these problems will be fixed when the CellML 1.0 models are combined in a CellML 1.1 format.
Arthur Guyton (1919-2003) was an American physiologist who became famous for his 1950s experiments in which he studied the physiology of cardiac output and its relationship with the peripheral circulation. The results of these experiments challenged the conventional wisdom that it was the heart itself that controlled cardiac output. Instead Guyton demonstrated that it was the need of the body tissues for oxygen which was the real regulator of cardiac output. The "Guyton Curves" describe the relationship between right atrial pressures and cardiac output, and they form a foundation for understanding the physiology of circulation.
The Guyton model of fluid, electrolyte, and circulatory regulation is an extensive mathematical model of human circulatory physiology, capable of simulating a variety of experimental conditions, and contains a number of linked subsystems relating to circulation and its neuroendocrine control.
This is a CellML translation of the Guyton model of the regulation of the circulatory system. The complete model consists of separate modules each of which characterise a separate physiological subsystems. The Circulation Dynamics is the primary system, to which other modules/blocks are connected. The other modules characterise the dynamics of the kidney, electrolytes and cell water, thirst and drinking, hormone regulation, autonomic regulation, cardiovascular system etc, and these feedback on the central circulation model. The CellML code in these modules is based on the C code from the programme C-MODSIM created by Dr Jean-Pierre Montani.
This particular CellML model describes how aldosterone and its feedback control functions to modify the circulation. Two inputs are used for controlling aldosterone secretion, the potassium concentration in the extracellular fluids (CKE) and the effect of angiotensin (ANM) on aldosterone secretion. In turn, multiplier effects for aldosterone control of potassium (AMK) and sodium (AMNA) transport through cell membranes, especially through the kidney tubule membranes are calculated.
There are several publications referring to the Guyton model. One of these papers is cited below:
Circulation: Overall Regulation, A.C. Guyton, T.G. Coleman, and H.J. Granger, 1972, Annual Review of Physiology , 34, 13-44. (A PDF version of the article are available to journal subscribers on the Annual Review of Physiology website.) PubMed ID: 4334846

Component aldosterone
  values: ANM = 0.987545, CKE = 4.44092
Component angiotensin_control_of_aldosterone_secretion
  ANMAL = (ANM - 1) * ANMALD + 1
Component osmotic_control_of_aldosterone_secretion
  OSMAL = CKE - 3.3
Component aldosterone_secretion
  AMRBSC = ANMAL * 0.909 * OSMAL
  AMRT = (AMRBSC - 1) * AMKMUL + 1
  AMR = {0 if AMRT < 0; otherwise AMRT}
  AMR2 = AMR + ALDINF
  AMR1 = {ALDKNS if ALDKNS > 0; otherwise AMR2}
Component aldosterone_concentration
  values: AMC = 1
  d(AMC)/dtime = (AMR1 - AMC) / AMT
Component general_aldosterone_multiplier
  AM1 = AM1UL - (AM1UL - 1) / ((AM1LL - 1) / (AM1LL - AM1UL) * (AMC - 1) * AMCSNS + 1)
  AM = (AM1 - 1) * ALDMM + 1
Component aldosterone_effect_on_cell_membrane_K_transport
  AMKT = (AM - 1) * AMKM + 1
  AMK = {0.2 if AMKT < 0.2; otherwise AMKT}
Component aldosterone_effect_on_cell_membrane_Na_transport
  AMNAT = (AM - 1) * AMNAM + 1
  AMNA = {AMNALL if AMNAT < AMNALL; AMNAUL if AMNAT > AMNAUL; otherwise AMNAT}
Component parameter_values
  values: ANMALD = 2.5, AMKMUL = 12, ALDINF = 0, ALDKNS = 0, AMT = 60, AM1UL = 5, AM1LL = 0, AMCSNS = 0.65, ALDMM = 2.5, AMKM = 0.5, AMNAM = 0.8, AMNAUL = 15, AMNALL = 0.04